Thrombin/protease-activated receptor (PAR) pathway

Organism: Homo sapiens
Source: NCI-Nature Pathway Interaction Database thrombin_pathway

Steps (the source gives no order):

Step 1
Inputs: Thrombin (F2)

Step 2
Inputs: Thrombin (F2)

Members (1): F2